Prephytoene diphosphate
KEGG compound C03427

Properties
  Formula: C40H68O7P2
  Exact mass: 722.4440
  Mol weight: 722.91

Reactions
  2 Geranylgeranyl diphosphate <=> Diphosphate + Prephytoene diphosphate (R02065, EC 2.5.1.148, 2.5.1.32)
  Prephytoene diphosphate <=> Diphosphate + 15-cis-Phytoene (R04218, EC 2.5.1.32)
  Prephytoene diphosphate <=> all-trans-Phytoene + Diphosphate (R07270, EC 2.5.1.32)
  Prephytoene diphosphate + NADPH + H+ <=> Lycopaoctaene + Diphosphate + NADP+ (R12280, EC 2.5.1.148)

Pathways
  Carotenoid biosynthesis (map00906)
  Metabolic pathways (map01100)
  Biosynthesis of secondary metabolites (map01110)

Modules
  Lycopene biosynthesis, geranylgeranyl-PP => lycopene (M00097)

Classification
  Lipids > PR  Prenol lipids > PR01 Isoprenoids > PR0107 C40 isoprenoids (tetraterpenes)

Cross-references
  PubChem: 6254
  ChEBI: 17090
  LIPIDMAPS: LMPR01070253
  J-GLOBAL: J2.742.538K
